MLIP
Organism: Homo sapiens
Identifier: Q5VWP3
Protein name: Muscular LMNA-interacting protein

Regulation collected from pathway and interaction resources:
AR (Androgen receptor) regulates transcription of MLIP [HTRIdb; PMID 20610535]
FOXP3 (Forkhead box protein P3) regulates transcription of MLIP [HTRIdb; PMID 20554955]

Intercellular roles and location: intracellular, plasma membrane